MNXR109458: chloroacetic acid halidohydrolase

Reaction: chloroacetate + H2O = H(+) + glycolate + chloride
Mass and charge balanced.
Compounds:
- chloroacetate (MNXM1468; chebi:23123), C2H2ClO2, charge -1, SMILES O=C([O-])CCl
- H2O (WATER; mnx:WATER), H2O, charge 0, SMILES [H]O[H]
- H(+) (MNXM1; mnx:PROTON), H, charge 1, SMILES [H+]
- glycolate (MNXM222; chebi:29805), C2H3O3, charge -1, SMILES O=C([O-])CO
- chloride (MNXM735978; chebi:17996), Cl, charge -1, SMILES [Cl-]
EC numbers: 3.8.1.2 ((S)-2-haloacid dehalogenase); 3.8.1.3 (haloacetate dehalogenase)

The same reaction in each source database:
- KEGG R05287 (chloroacetic acid halidohydrolase): Chloroacetic acid + H2O <=> Glycolate + Hydrochloric acid
- MetaCyc DHLBXANAU-RXN (chloroacetate dehalogenase): 2-chloroacetate + H2O => H+ + glycolate + chloride
- Rhea 25189: chloroacetate + H2O = glycolate + chloride + H(+)
- ModelSEED rxn03599 (Chloroacetic acid halidohydrolase; R05287; chloroacetate dehalogenase): H2O + Chloroacetic acid = H+ + Cl- + Glycolate
